The search page of prescription category as seen by submitting different names
YaTCM: Yet another Traditional Chinese Medicine Database for Drug Discovery. Baiqing Li, et al. Comput Struct Biotechnol J. 2018;16:600-610. PMC6280608, F6

The search page of prescription category as seen by submitting different names. When Yu Ping Feng is queried, a variety of information is presented. Users can select their preferred information to display and further explore the mechanism of action through variable tools, such as pathway analysis and network pharmacology analysis.

Automatic matches of the figure's words to Homo sapiens gene names (unchecked): REN, AN, AR
